A KEGG ortholog group

Reactions catalysed
L-Tyrosine + Peptidyl-carrier protein + ATP <=> L-Tyrosyl-[pcp] + AMP + Diphosphate (R06751)

Pathways
Novobiocin biosynthesis (map00401)
Metabolic pathways (map01100)
Biosynthesis of secondary metabolites (map01110)

This ortholog is novobiocin biosynthesis protein NovH.
KEGG ortholog K12701
Symbol: novH

References
Steffensky M et al. Identification of the novobiocin biosynthetic gene cluster of Streptomyces spheroides NCIB 11891. Antimicrob Agents Chemother 44:1214-22 (2000) doi:10.1128/AAC.44.5.1214-1222.2000
